SynGO synapse annotation of Rpl22
GO-CAM causal activity model. Organism: Mus musculus.
Rationale: 14/5/2018 Pim rule: NAS_CPLX_2 rationale: Polyribosomes are present in dendritic spines (PMID:12165474, electron microscopy). The ribosome is the central holoenzyme in the process of "translation (GO:0006412)". RL22 is a generally accepted constituent of the ribosome that together with other ribosomal subunits contributes to the intrinsic activity of the ribosomal complex.. No functions of RL22 are known independent from the ribosomal complex. Inference to term "translation (GO:0006412)" occurs_in "postsynapse (GO:0098794:)" is trivial. C_ref CC: PMID:12165474 (dendritic spine head) P_inf CC: SynGO ID #3153 P_inf CC additional: - Collins et al.(2006), PMID:16635246, consensus, prep:psd - Distler et al.(2014), PMID:25211037, Table S1, prep:synapse Complex membership: RL22 protein is a fixed member of the 60S ribosomal subunit complex. - Shown in crystal structure (PMID:28138070, see Fig.1, name: el22) - GO annotations to "structural constituent of ribosome (GO:0003735)" (ISO and IEA). Experimental description: "In-depth protein profiling of the postsynaptic density from mouse hippocampus using data-independent acquisition proteomics."
Gene products: Rpl22

Annotated activities:
1. activity of Rpl22 [author statement without traceable support: PMID 25211037]
   part of: translation at postsynapse [PMID 25211037]